Organism: Homo sapiens
Source: PhosphoSitePlus disease-associated sites

Proteins with increased modification (1):
- RYR2 (ryanodine receptor 2): S2814-p increased; PMID 20056922

Disease: atrial fibrillation
